Organism: Homo sapiens
Category: Drug Action

Summary
Tetracycline is a broad-use antibiotic that is produced by Streptomyces and used to treat bacterial infections such as rocky mountain spotted fever, typhus fever and tick fevers. it is most effectively administered orally but can also be administered via intramuscular injection. It has a half-life of 6-12 hours and is concentrated by the liver and excreted through the urine and feces. Tetracycline can passively transport itself through the bacterial membrane and goes on to inhibit bacterial growth. It stops bacterial growth by binding to the 30S subunits that inhibit the transfer of amino-acyl tRNA to site A of the ribosome. Thus halting protein synthesis and stopping bacterial growth.

Compounds and other labels in the diagram
Bacterial Ribosome; Protein; Ribosome; Tetracycline

References
PMID 20592239, PMID 11381101

Pathway: Tetracycline Action Pathway (SMP0126745, PW128349)